calcium chloride (cpd26232) in ModelSEED biochemistry

formula CaCl2, charge 0, mass 110.986; SMILES [Cl-]~[Ca+2]~[Cl-]

Synonyms: calcium dichloride

MetaCyc CPD0-1589

Formed in:
- calcium chloride [inside] <=> calcium chloride [outside] (rxn39176)